EC 1.14.15.19: C-19 steroid 1alpha-hydroxylase (BRENDA)
Synonyms: C-19 steroid 1alpha-hydroxylase, CYP260A1

Protein:
- Sorangium cellulosum [Ewen 2009]
- sce1588 (A9FDB7); Sorangium cellulosum, Sorangium cellulosum So ce56 [Kuzikov 2016, Schifrin 2015]
- sce1588 (A9FDB7) (Soce56); Sorangium cellulosum [Khatri 2016]

Natural substrates and products:
- testosterone + reduced ferredoxin [iron-sulfur] cluster + O2 + H+ -> 1alpha-hydroxytestosterone + H2O + oxidized ferredoxin [iron-sulfur] cluster; Sorangium cellulosum, Sorangium cellulosum So ce56 [Schifrin 2015]

Substrates and products:
- (+)-nootkatone + reduced ferredoxin [iron-sulfur] cluster + O2 + H+ -> ?; Sorangium cellulosum, Sorangium cellulosum So ce56 [Schifrin 2015]
- 11-oxoandrostenedione + 2 reduced ferredoxin [iron-sulfur] cluster + O2 + 2 H+ -> 1alpha-hydroxy-11-oxoandrostenedione + H2O + 2 oxidized ferredoxin [iron-sulfur] cluster (Escherichia coli-based whole-cell biocatalyst system); Sorangium cellulosum [Khatri 2016]
- androstenedione + 2 reduced ferredoxin [iron-sulfur] cluster + O2 + 2 H+ -> 1alpha-hydroxyandrostenedione + H2O + 2 oxidized ferredoxin [iron-sulfur] cluster (Escherichia coli-based whole-cell biocatalyst system); Sorangium cellulosum [Khatri 2016]
- androstenedione + reduced ferredoxin [iron-sulfur] cluster + O2 + H+ -> ?; Sorangium cellulosum, Sorangium cellulosum So ce56 [Kuzikov 2016]
- testosterone + 2 reduced ferredoxin [iron-sulfur] cluster + O2 + 2 H+ -> 1alpha-hydroxytestosterone + H2O + 2 oxidized ferredoxin [iron-sulfur] cluster; Sorangium cellulosum [Ewen 2009]
- testosterone + 2 reduced ferredoxin [iron-sulfur] cluster + O2 + 2 H+ -> 1alpha-hydroxytestosterone + H2O + 2 oxidized ferredoxin [iron-sulfur] cluster (Escherichia coli-based whole-cell biocatalyst system); Sorangium cellulosum [Khatri 2016]
- testosterone + 2 reduced ferredoxin [iron-sulfur] cluster + O2 + 2 H+ -> 1alpha-hydroxytestosterone + H2O + 2 oxidized ferredoxin [iron-sulfur] cluster (Escherichia coli-based whole-cell biocatalyst system; product: Escherichia coli-based whole-cell biocatalyst system produces a mixture (1:2.5:3) of an unknown compound and 1alpha- and 9alpha-hydroxytestosterone acetate); Sorangium cellulosum [Khatri 2016]
- zerumbone + reduced ferredoxin [iron-sulfur] cluster + O2 + H+ -> ?; Sorangium cellulosum, Sorangium cellulosum So ce56 [Schifrin 2015]

Cofactors:
- cytochrome P-450 (cytochrome P-450-dependent monooxygenase); Sorangium cellulosum [Khatri 2016]

KM:
- 0.031 mM for androstenedione (pH and temperature not specified in the publication); Sorangium cellulosum [Khatri 2016]
- 0.04 mM for testosterone (pH and temperature not specified in the publication); Sorangium cellulosum [Khatri 2016]

Molecular weight:
- 50220 Da (ESI-TOF mass spectrometry, holoenzyme); Sorangium cellulosum [Khatri 2016]

Cloning:
- expression in a soluble form in Escherichia coli; Sorangium cellulosum [Khatri 2016]

Application:
- pharmacology (modification at the C-1 position of a steroid is of pharmaceutical interest. Biotransformation can overcome tedious multistep chemical synthesis); Sorangium cellulosum [Khatri 2016]

Names used:
- C-19 steroid 1alpha-hydroxylase; Sorangium cellulosum [Kuzikov 2016]
- CYP260A1; Sorangium cellulosum [Ewen 2009, Kuzikov 2016, Schifrin 2015, Khatri 2016]

References:
[Ewen 2009] Ewen, K.M.; Hannemann, F.; Khatri, Y.; Perlova, O.; Kappl, R.; Krug, D.; Huttermann, J.; Muller, R.; Bernhardt, R. Genome mining in Sorangium cellulosum So ce56: identification and characterization of the homologous electron transfer proteins of a myxobacterial cytochrome P450 (2009), J. Biol. Chem., 284, 28590-28598.
[Kuzikov 2016] Kuzikov, A.V.; Masamrekh, R.A.; Khatri, Y.; Zavialova, M.G.; Bernhardt, R.; Archakov, A.I.; Shumyantseva, V.V. Scrutiny of electrochemically-driven electrocatalysis of C-19 steroid 1alpha-hydroxylase (CYP260A1) from Sorangium cellulosum So ce56 (2016), Anal. Biochem., 513, 28-35.
[Schifrin 2015] Schifrin, A.; Litzenburger, M.; Ringle, M.; Ly, T.T.; Bernhardt, R. New sesquiterpene oxidations with CYP260A1 and CYP264B1 from Sorangium cellulosum So ce56 (2015), ChemBioChem, 16, 2624-2632.
[Khatri 2016] Khatri, Y.; Ringle, M.; Lisurek, M.; von Kries, J.P.; Zapp, J.; Bernhardt, R. Substrate hunting for the myxobacterial CYP260A1 revealed new 1alpha-hydroxylated products from C-19 steroids (2016), Chembiochem, 17, 90-101.